# The Concentrative Nucleoside Transporter (CNT) Family (TC 2.A.41)

Transporter Classification Database family. Class 2: Electrochemical Potential-driven Transporters; subclass 2.A: Porters (uniporters, symporters, antiporters). 16 transport systems.

2.A.41.1.1  Pyrimidine nucleoside:H+ symporter, NupC (Craig et al. 1994; Patching et al. 2005). Wild-type NupC had an apparent affinity for uridine of 22.2 +/- 3.7 muM and an apparent binding affinity of 1.8-2.6 mM, and various mutants with alterred properties were isolated and characterized (Sun et al. 2017). ADP-glucose is also a substrate of this system (Almagro et al. 2018).
Example: NupC of E. coli (P0AFF2) [Bacteria]
Substrates: hydron, nucleoside
Protein: nupC (P0AFF2) - Nucleoside permease NupC - Escherichia coli (strain K12) - 9 TMS - Cell inner membrane / Multi-pass membrane protein
PMIDs: 8022285, 9205837, 9278503, 16738553, 15919996
Pfam: PF07662, PF01773

2.A.41.1.2  Pyrimidine-specific nucleoside:H+ symporter, NupC Bacteria NupC of Bacillus subtilis
Substrates: hydron, pyrimidine
Protein: nupC (P39141) - Nucleoside permease NupC - Bacillus subtilis (strain 168) - 10 TMS - Cell membrane / Multi-pass membrane protein
PMIDs: 8550462, 8867804, 9384377, 19383706
Pfam: PF07662, PF01773

2.A.41.1.3  The purine nucleoside uptake transporter NupG (YxjA) (Johansen et al., 2003)BacteriaNupG of Bacillus subtilis (P42312)
Substrates: 7H-purine
Protein: nupG (P42312) - Purine nucleoside transport protein NupG - Bacillus subtilis (strain 168) - 11 TMS - Cell membrane / Multi-pass membrane protein
PMIDs: 8969509, 9384377, 19383706, 12923093
Pfam: PF07662, PF01773

2.A.41.2.1  Purine-specific nucleoside:Na+ symporter Mammals The bile canalicular purine-specific nucleoside:Na+ symporter of Rattus norvegicus (Q62773)
Substrates: sodium(1+), 7H-purine
Protein: Slc28a2 (Q62773) - Sodium/nucleoside cotransporter 2 - Rattus norvegicus (Rat) - 13 TMS - Membrane / Multi-pass membrane protein
PMIDs: 7775409, 8967974, 1315767
Pfam: PF07670, PF07662, PF01773

2.A.41.2.2  Nonspecific nucleoside:Na+ symporter Mammals The nucleoside:Na+ symporter of Rattus norvegicus (Q62674)
Substrates: sodium(1+), nucleoside
Protein: Slc28a1 (Q62674) - Sodium/nucleoside cotransporter 1 - Rattus norvegicus (Rat) - 11 TMS - Membrane / Multi-pass membrane protein
PMIDs: 8027026
Pfam: PF07670, PF07662, PF01773

2.A.41.2.3  Pyrimidine-preferring nucleoside:Na+ symporter, CNT1 (Na+/nucleoside = 2)(transports uridine, gemcitabine and 5'-deoxy-5'-fluorouridine) (Larráyoz et al., 2004), but in addition to pyrimidine nucelosides, it transports adenosine (Altaweraqi et al. 2020).
Example: SLC28A1 of Homo sapiens [Animals]
Substrates: sodium(1+), uridine, gemcitabine
Protein: SLC28A1 (O00337) - Sodium/nucleoside cotransporter 1 - Homo sapiens (Human) - 15 TMS - Membrane / Multi-pass membrane protein
OMIM: 606207
PMIDs: 9124315, 14702039, 16572171, 15489334, 10455109
Pfam: PF07670, PF07662, PF01773

2.A.41.2.4  Purine nucleoside, uridine, and 2'3'dideoxyinosine cladribrine:Na+ symporter, CNT2 (Na+/nucleoside = 1) (Owen et al., 2006; Altaweraqi et al. 2020).
Example: SLC28A2 of Homo sapiens [Animals]
Substrates: sodium(1+), 7H-purine, uridine
Protein: SLC28A2 (O43868) - Sodium/nucleoside cotransporter 2 - Homo sapiens (Human) - 11 TMS - Membrane / Multi-pass membrane protein
OMIM: 606208
PMIDs: 9435697, 10087507, 14702039, 15489334, 10455109, 15861032, 17700367
Pfam: PF07670, PF07662, PF01773

2.A.41.2.5  Broadly selective nucleoside:Na+ cotransporter, hfCNT (transports uridine, thymidine, inosine, 3'-azido-3'deoxythymidine, 2'3'dideoxycytidine, and 2'3'dideoxyinosine) (Na+/uridine = 2)Animals hfCNT of Eptatretus stouti (Q9UA35)
Substrates: sodium(1+), uridine, thymidine, inosine
Protein: SLC28A3 (Q9UA35) - Solute carrier family 28 member 3 - Eptatretus stoutii (Pacific hagfish) - 13 TMS - Membrane / Multi-pass membrane protein
PMIDs: 10455109
Pfam: PF07662, PF01773

2.A.41.2.6  Broad-specificity nucleoside:Na+, H+ and Li+ symporter, hCNT3 (Slc28a3) transports a broad range of both purine and pyrimidine nucleosides as well as anticancer and antiviral nucleoside drugs, but guanosine, 3'azido-3-deoxythymidine and 2',3'-dideoxycytidine, which are substrates with Na+, are not substrates with H+. Both of the two cation-binding sites can apparently bind Na+, but only one can bind H+, and the Na+ and H+ forms transport different ranges of substrates. (Note: Cnt1 and Cnt2 are Na+-specific.) (Smith et al., 2005). (Na+/nucleoside = 2; Na+ + H+/nucleoside = 2; H+/nucleoside = 1). The matricellular protein, cysteine-rich angiogenic inducer 61 (CYR61), negatively regulates synthesis of the nucleoside transporters hENT1 and hCNT3, both of which transport the anti-cancer agent, gemcitabine (Hesler et al. 2016). Also probably transports gemcitabine, 3'-azido-3'-deoxythymidine (AZT), ribavirin and 3-deazauridine. Modeling revealed mobility of selected binding site and homotrimer interface residues (Latek 2017). The 3-D structure has been solved at 3.6 Å resolution by cryoEM (Zhou et al. 2020). As for its bacterial homologs, hCNT3 presents a trimeric architecture with additional N-terminal transmembrane helices to stabilize the conserved central domains. The conserved binding sites for the substrate and sodium ions unravel the selective nucleoside transport and distinct coupling mechanism (Zhou et al. 2020). A multistep elevator-like transport mechanism for nucleoside transport has been proposed (Duan et al. 2021).
Example: CNT3 of Homo sapiens (Q9ERH8) [Mammals]
Protein: Slc28a3 (Q9ERH8) - Solute carrier family 28 member 3 - Mus musculus (Mouse) - 11 TMS - Membrane / Multi-pass membrane protein
PMIDs: 11032837, 16141072, 15489334
Pfam: PF07670, PF07662, PF01773

2.A.41.2.7  Broad specificity nucleoside:H+ symporter (1:1 stoichiometry). Adenosine, uridine, inosine, and guanosine are transported but not cytidine, thymidine or the nucleobase hypoxanthine (Km range: 15-65 μM). Purine and uridine nucleoside drug analogues including cordycepin (3'-deoxyadenosine) are substrates.
Example: CNT of Candida albicans, (Q874I3) [Yeast]
Substrates: hydron, nucleoside
Protein: Q874I3 - H+/nucleoside cotransporter aka CNT - Candida albicans (Yeast) - 12 TMS - Membrane / Multi-pass membrane protein
Pfam: PF07662, PF01773

2.A.41.2.8  Solute carrier family 28 member 3 (Concentrative Na+-nucleoside cotransporter 3) (CNT 3) (hCNT3). This protein is distinct from TC# 2.A.41.2.6 (78% identity) although these two proteins are called Slc28a3 and CNT3 and have the same description in UniProt (see 2.A.41.2.6 for a more complete description).
Example: SLC28A3 of Homo sapiens [Animals]
Substrates: sodium(1+), nucleoside
Protein: SLC28A3 (Q9HAS3) - Solute carrier family 28 member 3 - Homo sapiens (Human) - 13 TMS - Membrane / Multi-pass membrane protein
Structures: 6KSW
PMIDs: 11032837, 14702039, 15164053, 15489334, 15861042, 16446384, 17140564, 15738947, 17993510
Pfam: PF07670, PF07662, PF01773

2.A.41.2.9  Putative pseudouridine transporter, PsuT
Example: PsuT of Escherichia coli [Bacteria]
Substrates: pseudouridine
Protein: psuT (P33024) - Putative pseudouridine transporter - Escherichia coli (strain K12) - 12 TMS - Cell inner membrane / Multi-pass membrane protein
PMIDs: 9278503, 16738553, 15919996
Pfam: PF07670, PF07662, PF01773

2.A.41.2.10  Nucleoside permease NupX
Example: NupX of Escherichia coli [Bacteria]
Substrates: nucleoside
Protein: nupX (P33021) - Putative nucleoside permease NupX - Escherichia coli (strain K12) - 12 TMS - Cell inner membrane / Multi-pass membrane protein
PMIDs: 9278503, 16738553, 11027694, 15919996
Pfam: PF07670, PF07662, PF01773

2.A.41.2.11  Concentrative nucleoside transporter, CNT, of 418 aas and 12 TMSs. A repeat-swapped model of VcCNT predicts that nucleoside transport occurs via a mechanism involving an elevator-like substrate binding domain movement across the membrane (Vergara-Jaque et al. 2015).
Example: CNT of Vibrio cholerae
Substrates: nucleoside
Protein: Q9KPL5 - Nucleoside permease - Vibrio cholerae serotype O1 (strain ATCC 39315 / El Tor Inaba N16961) - 12 TMS
Structures: 3TIJ, 4PB1, 4PB2, 4PD5, 4PD6, 4PD7, 4PD8, 4PD9, 4PDA

2.A.41.2.12  Concentrative nucleotide transporter of 590 aas and 12 TMSs in a 1 + 4 + 1 + 1 + 4 + 1 TMS arrangement, DmCnt1. Mutations in DmCnt1 alters spermatid maturation and mating behavior (Maaroufi et al. 2022).
Example: Cnt1 of Drosophila melanogaster
Protein: CNT1 (A1Z7N3) - Concentrative nucleoside transporter 1 - Drosophila melanogaster (Fruit fly) - 13 TMS - Membrane / Multi-pass membrane protein

2.A.41.2.13  Sodium-dependent and pyrimidine-selective transporter, CNT1 or SLC26A1, of 649 aas and 16 TMSs in an apparent 2 + 3 + 3 + 2 + 4 + 2 arrangement (Cano-Soldado et al. 2012, Loewen et al. 1999). It is selective for pyrimidine nucleosides and adenosine (Cano-Soldado et al. 2012). It transports uridine, cytidine, thymidine, and nucleoside-derived drugs (Yao et al. 2011), including the antiviral pyrimidine nucleoside analogs 3'-azido-3'-deoxythymidine (AZT) and 2',3'-dideoxycytidine (ddC). It may be involved in the intestinal absorption and renal handling of pyrimidine nucleoside analogs used to treat acquired immunodeficiency syndrome (AIDS) and has the following selective inhibition: adenosine, thymidine, cytidine, uridine >> guanosine, inosine (Ritzel et al. 1997).
Example: CNT1 of Homo sapiens [Eukaryota, Metazoa, Chordata]
Substrates: cytidine, pyrimidine, adenosine, uridine, thymidine, zalcitabine, zidovudine
Protein: SLC28A1 (O00337) - Sodium/nucleoside cotransporter 1 - Homo sapiens (Human) - 15 TMS - Membrane / Multi-pass membrane protein
OMIM: 606207
PMIDs: 9124315, 14702039, 16572171, 15489334, 10455109
Pfam: PF07670, PF07662, PF01773